Reaction: D-mannitol:ferricytochrome-c 2-oxidoreductase
KEGG reaction R00865

Equation
Mannitol + 2 Ferricytochrome c <=> D-Fructose + 2 Ferrocytochrome c + 2 H+

Compounds
H+ (C00080, H)
D-Fructose (C00095, C6H12O6)
Ferricytochrome c (C00125, C42H44FeN8O8S2R4)
Ferrocytochrome c (C00126, C42H44FeN8O8S2R4)
Mannitol (C00392, C6H14O6)

Substrate-product pairs
Ferricytochrome c / Ferrocytochrome c (RC00016)
D-Fructose / Mannitol (RC00085)

Pathways
Fructose and mannose metabolism (map00051)
Metabolic pathways (map01100)

Enzymes
mannitol dehydrogenase (cytochrome) (EC 1.1.2.2)

Cross-references
RHEA: 17600
